Left side:
- N(6)-(D-erythrulosyl)-L-lysine [N6-(D-erythrulosyl)-L-lysinium zwitterion]: CHEBI:144617; formula C10H21N2O5, charge 1; SMILES [NH3+][C@@H](CCCC[NH2+]CC(=O)[C@H](O)CO)C(=O)[O-]
- ATP [ATP(4−)]: CHEBI:30616; formula C10H12N5O13P3, charge -4; SMILES Nc1ncnc2c1ncn2[C@@H]1O[C@H](COP(=O)([O-])OP(=O)([O-])OP(=O)([O-])[O-])[C@@H](O)[C@H]1O
Right side:
- N(6)-(3-O-phospho-D-erythrulosyl)-L-lysine [N6-(3-O-phospho-D-erythrulosyl)-L-lysinium zwitterion]: CHEBI:144618; formula C10H20N2O8P, charge -1; SMILES [NH3+][C@@H](CCCC[NH2+]CC(=O)[C@@H](CO)OP(=O)([O-])[O-])C(=O)[O-]
- ADP [ADP(3−)]: CHEBI:456216; formula C10H12N5O10P2, charge -3; SMILES Nc1ncnc2c1ncn2[C@@H]1O[C@H](COP(=O)([O-])OP(=O)([O-])[O-])[C@@H](O)[C@H]1O
- H(+) [hydron]: CHEBI:15378; formula H, charge 1; SMILES [H+]
Reaction SMILES (left to right): [NH3+][C@@H](CCCC[NH2+]CC(=O)[C@H](O)CO)C(=O)[O-].NC1=NC=NC2=C1N=CN2[C@@H]1O[C@H](COP(=O)([O-])OP(=O)([O-])OP(=O)([O-])[O-])[C@@H](O)[C@H]1O>>[NH3+][C@@H](CCCC[NH2+]CC(=O)[C@@H](CO)OP(=O)([O-])[O-])C(=O)[O-].NC1=NC=NC2=C1N=CN2[C@@H]1O[C@H](COP(=O)([O-])OP(=O)([O-])[O-])[C@@H](O)[C@H]1O.[H+]
Status: approved, chemically balanced.

Enzymes curated in Swiss-Prot (4 proteins, 4 organisms):
- Enterococcus faecium (strain ATCC BAA-472 / TX0016 / DO): HMPREF0351_12196, Probable ketoamine kinase HMPREF0351_12196 (Q3XZZ9; physiological direction left-to-right; experimental; PMID:17681011)
- Lactiplantibacillus plantarum (strain ATCC BAA-793 / NCIMB 8826 / WCFS1) (Lactobacillus plantarum): lp_1983, Probable ketoamine kinase lp_1983 (F9UPU7; physiological direction left-to-right; experimental; PMID:17681011)
- Staphylococcus aureus (strain NCTC 8325 / PS 47): SAOUHSC_02908, Probable ketoamine kinase SAOUHSC_02908 (Q2FV31; physiological direction left-to-right; experimental; PMID:17681011)
- Thermus thermophilus (strain ATCC 27634 / DSM 579 / HB8): TTHA1179, Probable ketoamine kinase TTHA1179 (Q5SJ35; physiological direction left-to-right; experimental; PMID:17681011)

Literature: PMID:17681011

These participants make up RHEA:61408: N(6)-(D-erythrulosyl)-L-lysine + ATP = N(6)-(3-O-phospho-D-erythrulosyl)-L-lysine + ADP + H(+)
